A lipid-related gene of Macaca mulatta (LIPID MAPS Proteome Database).

The entry described above is LMP014612, phospholipase C, epsilon 1 (Macaca mulatta).